LINC01056 (Homo sapiens): relations recorded in Comparative Toxicogenomics Database

LINC01056 is affected by benzo[a]pyrene [PMID 30157460].